# (Glc)4
KEGG glycan G08401

## Properties
Mass: 666.6
Composition: (Glc)4

## Cross-references
CCSD
GlyTouCan: G98696TY
JCGGDB: JCGG-STR029752
